MNXR146708: Undecaprenyl phosphate-L-Ara4FN formylase

Reaction: formate + Undecaprenyl phosphate-4-amino-4-deoxy-L-arabinose = Undecaprenyl phosphate-4-amino-4-formyl-L-arabinose + H2O
Mass and charge balanced.

The same reaction in each source database:
- BiGG UPLA4FNF (Undecaprenyl phosphate-L-Ara4FN formylase): Formate + Undecaprenyl phosphate-4-amino-4-deoxy-L-arabinose = H2O H2O + Undecaprenyl phosphate-4-amino-4-formyl-L-arabinose
